Outer capsid protein VP4 (UniProt Q06895, HMDBP14431); also called Hemagglutinin

Organism: Human rotavirus (serotype P13 / strain 1845)
Specific function: Spike-forming protein that mediates virion attachment to the host epithelial cell receptors and plays a major role in cell penetration, determination of host range restriction and virulence. Rotavirus attachment and entry into the host cell probably involves multiple sequential contacts between the outer capsid proteins VP4 and VP7, and the cell receptors. It is subsequently lost, together with VP7, following virus entry into the host cell. Following entry into the host cell, low intracellular or intravesicular Ca(2+) concentration probably causes the calcium-stabilized VP7 trimers to dissociate from the virion. This step is probably necessary for the membrane-disrupting entry step and the release of VP4, which is locked onto the virion by VP7. During the virus exit from the host cell, VP4 seems to be required to target the newly formed virions to the host cell lipid rafts.Forms the spike 'foot' and 'body' and acts as a membrane permeabilization protein that mediates release of viral particles from endosomal compartments into the cytoplasm. During entry, the part of VP5* that protrudes from the virus folds back on itself and reorganizes from a local dimer to a trimer. This reorganization may be linked to membrane penetration by exposing VP5* hydrophobic region. In integrin-dependent strains, VP5* targets the integrin heterodimer ITGA2/ITGB1 for cell attachment.Forms the head of the spikes and mediates the recognition of specific host cell surface glycans. It is the viral hemagglutinin and an important target of neutralizing antibodies. In sialic acid-dependent strains, VP8* binds to host cell sialic acid, most probably a ganglioside, providing the initial contact. In some other strains, VP8* mediates the attachment to histo-blood group antigens (HBGAs) for viral entry.
Domains: Rota_VP4_MID (PF17477), VP4_helical (PF17478), VP4_haemagglut (PF00426)

Gene Ontology
Biological process: virion attachment to host cell; permeabilization of host organelle membrane involved in viral entry into host cell; viral entry via permeabilization of inner membrane
Cellular component: host cell rough endoplasmic reticulum; host cell endoplasmic reticulum-Golgi intermediate compartment; viral outer capsid; host cytoskeleton; host cell plasma membrane; membrane

References
PMID 8277285